A biosynthetic gene cluster
Organism: Nocardia sp. CS682 (NCBI taxon 1047172)
Biosynthetic class: PKS, Type III (ketide length 6)
Locus: CP029710.1, positions 8136621-8147030. Evidence linking the locus to the compound: Heterologous expression [doi:10.4014/jmb.2303.03008]
Annotation: completeness unknown, quality high, entry retired (Missing compound name).

Annotated genes
- thnM1 (DMB37_37070): sugar O-methyltransferase or class I SAM-dependent methyltransferase
- thnT1 (DMB37_37075): MFS transporter
- thnG (DMB37_37080): glycosyltransferase, MGT family
- thnA (DMB37_37085): type III polyketide synthase
- thnM2 (DMB37_37090): methyltransferase
- thnM3 (DMB37_37095): naphtalene-O-methyltransferase
- thnT2 (DMB37_37100): MFS transporter

References: doi:10.4014/jmb.2303.03008

This cluster makes  (MIBiG BGC0002923).

